Pcyt1a (Choline-phosphate cytidylyltransferase A, P19836), Rattus norvegicus

Lipid metabolism enzyme curated in SwissLipids (SLP:000001188). Curated reactions: 1.

1. CTP + H+ + phosphocholine => CDP-choline + diphosphate (RHEA:18998)